Pathway figure: Molecular and functional profiling of apical versus basolateral small extracellular vesicles derived from primary human proximal tubular epithelial cells under inflammatory conditions
Paper: Molecular and functional profiling of apical versus basolateral small extracellular vesicles derived from primary human proximal tubular epithelial cells under inflammatory conditions. Xiangju Wang, et al. J Extracell Vesicles. 2021 Feb;10(4):e12064. PMC7886702, F5
Possible Homo sapiens genes, matched automatically to the figure's text: S1PR2, LIMS1, PLEC, C5AR2, SARM1, TRIM38, HERC5, F2, TNF, SQLE, BST2, CFB, CRLF1, LILRA4, STAT1, HAPLN3, PTTG1IP, ICAM1, CCL5, CD38, C3, AIM2, IFNG, IL25, SLC52A1, TRAF4
Possible Mus musculus genes, matched automatically to the figure's text: S1pr2, Lims1, Plec, C5ar2, Sarm1, Trim38, F2, Tnf, Sqle, Bst2, Cfb, Crlf1, Stat1, Hapln3, Pttg1ip, Icam1, Ccl5, Cd38, C3, Aim2, Ifng, Il25, Map2k7, Traf4, Od

Caption: Eight out of 15 significantly differentially expressed basolateral sEV molecules (defined miRNA/proteins) derived from inflammatory culture conditions compared to normal culture conditions associate with a cell‐to‐cell signalling and immune cell trafficking pathway identified by the “Networks Function” of IPA. The red colour intensity indicates amount of up‐regulation within the network and the green colour intensity indicates amount of down‐regulation within the network. Molecules highlighted in bold within the data table are the eight significantly differentially basolateral sEV miRNA/proteins.
